A lipid-related gene of Saccharomyces cerevisiae S288c (LIPID MAPS Proteome Database).

EC Number: 2.7.8.5
Catalytic Activity: CDP-diacylglycerol + sn-glycerol 3-phosphate = CMP + 3(3-sn-phosphatidyl)-sn-glycerol 1-phosphate
Catalytic Activity: CDP-diacylglycerol + sn-glycerol 3-phosphate = CMP + 3(3-sn-phosphatidyl)-sn-glycerol 1-phosphate. {ECO:0000269 PubMed:9545322}.
Function: Essential for the viability of mitochondrial petite mutant. Catalyzes the committed step to the synthesis of the acidic phospholipids
Function: Essential for the viability of mitochondrial petite mutant. Catalyzes the committed step to the synthesis of the acidic phospholipids. {ECO:0000269 PubMed:9545322}.
Induction: Repressed by inositol and choline
Induction: Repressed by inositol and choline. {ECO:0000269 PubMed:9799363}.
Pathway: Phospholipid metabolism; phosphatidylglycerol biosynthesis; phosphatidylglycerol from CDP-diacylglycerol: step 1/2.
Similarity: Belongs to the CDP-alcohol phosphatidyltransferase class-II family
Similarity: Belongs to the CDP-alcohol phosphatidyltransferase class-II family. {ECO:0000305}.
Similarity: Contains 2 PLD phosphodiesterase domains
Similarity: Contains 2 PLD phosphodiesterase domains. {ECO:0000255 PROSITE-ProRule:PRU00153}.
Subcellular Location: Mitochondrion {ECO:0000269 PubMed:9545322, ECO:0000269 PubMed:9799363}.
KEGG pathways: Glycerophospholipid metabolism; Metabolic pathways
BioCyc pathways: cardiolipin biosynthesis; phosphatidylglycerol biosynthesis
Reactome pathways: Glycerophospholipid biosynthesis; Metabolism; Metabolism of lipids and lipoproteins; Phospholipid metabolism; Synthesis of PG
GO function: ATP binding (IEA); CDP-diacylglycerol-glycerol-3-phosphate 3-phosphatidyltransferase activity (IMP)
GO process: cardiolipin biosynthetic process (IMP)
GO component: mitochondrion (IDA)
Domains: Phospholipase D, phosphatidylserine synthase type; Phospholipase D-like domain; Phospholipase D/Transphosphatidylase

The entry described above is PGS1, CDP-diacylglycerol--glycerol-3-phosphate 3-phosphatidyltransferase (Saccharomyces cerevisiae S288c).